Reaction catalysed:
- (E)-4-hydroxyphenylacetaldehyde oxime + reduced [NADPH--hemoprotein reductase] + O2 = (S)-4-hydroxymandelonitrile + oxidized [NADPH--hemoprotein reductase] + 2 H2O + H(+)
Rhea reactions: (E)-4-hydroxyphenylacetaldehyde oxime + reduced [NADPH--hemoprotein reductase] + O2 = (S)-4-hydroxymandelonitrile + oxidized [NADPH--hemoprotein reductase] + 2 H2O + H(+) (RHEA:18401)
Cofactors recorded on its proteins: heme b (1)
Pathways recorded on its proteins:
- Secondary metabolite biosynthesis; dhurrin biosynthesis; dhurrin from L-tyrosine (1)

Swiss-Prot proteins (1 in 1 organisms):
- Sorghum bicolor (Sorghum) (Sorghum vulgare): CYP71E1 (O48958)

This is EC 1.14.14.37, 4-hydroxyphenylacetaldehyde oxime monooxygenase.
Other names: 4-hydroxybenzeneacetaldehyde oxime monooxygenase; CYP71E1; cytochrome P450II-dependent monooxygenase
Class: Oxidoreductases (EC 1.-.-.-) > Acting on paired donors, with incorporation or reduction of molecular oxygen. The oxygen incorporated need not be derived from O2 (EC 1.14.-.-) > With reduced flavin or flavoprotein as one donor, and incorporation of one atom of oxygen (EC 1.14.14.-)
Comments:
- Involved in the biosynthesis of the cyanogenic glucoside dhurrin in sorghum.
- It catalyzes three different activities - isomerization of the (E) isomer to the (Z) isomer, dehydration, and C-hydroxylation.
- Formerly EC 1.14.13.68.
